A compound

Properties
- Formula: C17H35N
- Exact mass: 253.277
- Mol weight: 253.4665

The compound described above: (-)-Solenopsin A
KEGG compound C16782

Cross-references
- CAS: 137038-57-4
- PubChem: 96023306
- ChEBI: 80722
- NIKKAJI: J964.651E
